Est-6, Esterase 6 (Drosophila melanogaster)
===========================================

Lipid-related gene in the LIPID MAPS Proteome Database (LMP008926). Gene ID 39392. UniProt P08171.

Synonyms: CG6917; Dmel\CG6917; Est; Est 6; Est-5; EST-5; Est-5B; est-6; EST-6; Est-D; est6; Est6; EST6
Map Location: 69A1-69A1
GO function: carboxylic ester hydrolase activity (IEA)
Domains: Alpha/Beta hydrolase fold; Carboxylesterase type B, active site; Carboxylesterase type B, conserved site; Carboxylesterase, type B